EIF4E3 (Homo sapiens): relations recorded in Comparative Toxicogenomics Database
Gene-to-gene relations here were derived automatically, often by joining two papers through a shared chemical. They need not mean that one gene acts on the other.

EIF4E3 has its expression controlled by NOG [PMID 27188386].
EIF4E3 has its state changed by AQP7 [PMID 11972053, 32406909]; AQP9 [PMID 11972053, 19341753, 32406909]; AS3MT [PMID 28537708, 32406909]; CTSL [PMID 23968587, 32406909]; GSTO1 [PMID 16930657, 32406909]; PNP [PMID 12928150, 19248796, 32406909]; SLCO1B1 [PMID 16479312, 32406909].
EIF4E3 is affected by Arsenic [PMID 32525701]; Arsenic Trioxide [PMID 27829220]; BKM120 [PMID 36139627]; N(alpha)-methyl-L-tryptophan [PMID 31054353]; aflatoxin B1 [PMID 30157460]; aristolochic acid A [PMID 33212167]; arsenite(3-) [PMID 32406909]; benzo[a]pyrene [PMID 27901495]; bisphenol A [PMID 31601247]; carbamazepine [PMID 25979313]; dorsomorphin [PMID 27188386]; fulvestrant [PMID 31601247]; mercury dibromide [PMID 26272509, 27188386]; methylmercury chloride [PMID 28001369]; p-chloromercuribenzoic acid [PMID 26272509, 27188386]; panobinostat [PMID 26272509, 27188386]; phenylmercury acetate [PMID 26272509, 27188386]; potassium chromate [PMID 22714537]; sotorasib [PMID 36139627]; sulforaphane [PMID 26833863]; sunitinib [PMID 31533062]; trametinib [PMID 36139627]; trichostatin A [PMID 24935251, 26272509, 27188386]; tris(2-butoxyethyl) phosphate [PMID 29024780]; valproic acid [PMID 17963808, 23179753, 23527032, 25979313, 26272509, 27188386].
EIF4E3 is in a complex with G3BP1.